geranyl beta-D-glucopyranoside (cpd31997) in ModelSEED biochemistry

formula C16H28O6, charge 0, mass 316.394; SMILES CC(C)=CCC/C(C)=C/CO[C@@H]1O[C@H](CO)[C@@H](O)[C@H](O)[C@H]1O; InChIKey RMMXLHZEVYNSJO-QYSJADTOSA-N

Synonyms: geranyl beta-D-glucoside

MetaCyc CPD-18262

Formed in:
- UDP-glucose + Geraniol <=> UDP + H+ + geranyl beta-D-glucopyranoside (rxn44256)
Consumed in:
- UDP-xylose + geranyl beta-D-glucopyranoside <=> UDP + H+ + geranyl 6-O-beta-D-xylopyranosyl-beta-D-glucopyranoside (rxn40942)